Type: complex
Organism: Homo sapiens

Targets:
[this complex] up-regulates Chemorepulsion_of_axon (phenotype) (indirect). PMID 15363394
[this complex] increases the expression of IL6 (indirect). PMID 18177723
[this complex] up-regulates MEF2C (indirect). PMID 11062529
[this complex] up-regulates MYOD1 (indirect). PMID 15829723
[this complex] up-regulates the activity of BAD by dephosphorylation at Ser75, Ser99. PMID 10195903
[this complex] up-regulates the activity of CACNA1H by dephosphorylation at Ser2137. PMID 38001892
[this complex] up-regulates the activity of DNM1L by dephosphorylation at Ser637. PMID 18838687
[this complex] up-regulates NFATC1 by dephosphorylation. PMID 21880741, PMID 14722106
[this complex] up-regulates the activity of NFATC2 by dephosphorylation at Ser276, Ser177, Ser168, Ser213, Ser326, Ser221, Ser217, Ser280, Ser172, Ser175, Ser180, Ser174, Ser274, Ser171, Ser268. PMID 11030334, PMID 21880741
[this complex] up-regulates NFATC2 by dephosphorylation. PMID 18676376, PMID 21880741
[this complex] up-regulates NFATC3 by dephosphorylation. PMID 21880741
[this complex] up-regulates NFATC4 by dephosphorylation. PMID 21880741
[this complex] down-regulates FLNA by dephosphorylation at Ser2152. PMID 16442073
[this complex] acts, with unknown effect, on DNM2 by dephosphorylation at Ser764. PMID 20496096
[this complex] acts, with unknown effect, on PPP1R1A by dephosphorylation at Ser67. PMID 11278334
[this complex] up-regulates NFATC2 by relocalization. PMID 11062529

Regulator: Calcineurin
Identifier: SIGNOR-C155
Members: PPP3R1, PPP3CA